A glycan

Properties:
- Mass: 1446.3
- Composition: (Gal)2 (GalNAc)1 (GlcNAc)3 (Neu5Ac)1

Name of this glycan: (Gal)2 (GalNAc)1 (GlcNAc)3 (Neu5Ac)1
KEGG glycan G02913

Cross-references:
- CCSD
- GlyTouCan: G17077YF
- JCGGDB: JCGG-STR009822

References:
- Podolsky DK. Oligosaccharide structures of human colonic mucin. J Biol Chem 260:8262-71 (1985) PMID:4008490
